A KEGG ortholog group

[Functional classification]
* KEGG Orthology (KO) > Brite Hierarchies > Protein families: signaling and cellular processes > Secretion system
* Secretion system > Type II secretion system > Competence-related DNA transformation transporter (DNA-T) core components

Name of this ortholog: competence protein ComGF
KEGG ortholog K02248
Symbol: comGF

[Genes in model organisms]
* Bacillus subtilis subsp. subtilis 168: comGF

[References]
* Albano M et al. Nucleotide sequence and genetic organization of the Bacillus subtilis comG operon. J Bacteriol 171:5386-404 (1989) PMID:2507524
* Chung YS and Dubnau D. All seven comG open reading frames are required for DNA binding during transformation of competent Bacillus subtilis. J Bacteriol 180:41-5 (1998) PMID:9422590
